Fatty acid biosynthesis in Lacticaseibacillus casei
Subsystem of Koduru2022 - Lactobacillus casei LC5 (BioModels MODEL2210190003), a genome-scale metabolic model of Lacticaseibacillus casei. It holds 85 reactions and 17 genes.

- ATP [cytosol] + CoA [cytosol] + octanoate (n-C8:0) [unknownCompartment2] → AMP [cytosol] + Octanoyl-CoA (n-C8:0CoA) [cytosol] + Diphosphate [cytosol]. fatty-acid-CoA ligase (octanoate transport via vectoral Co-A coupling) (EC 6.2.1.3), encoded by COBRAProtein532.
- acyl carrier protein + Octanoyl-CoA (n-C8:0CoA) → CoA + Octanoyl-[acyl-carrier protein] in the cytosol. Pseudo rxn for FA acyl transfer, no gene assigned.
- H+ + Malonyl acyl carrier protein + Octanoyl-[acyl-carrier protein] → 3 Oxodecanoyl acyl carrier protein + acyl carrier protein + CO2 in the cytosol. Octanoyl acyl carrier proteinmalonyl acyl carrier protein C acyltransferase decarboxylating (EC 2.3.1.41), encoded by COBRAProtein34.
- 3 Oxodecanoyl acyl carrier protein + H+ + NADPH → 3R 3 Hydroxydecanoyl acyl carrier protein + NADP+ in the cytosol. 3R 3 Hydroxydecanoyl acyl carrier proteinNADP oxidoreductase (EC 1.1.1.100), encoded by COBRAProtein32 or COBRAProtein33 or COBRAProtein31.
- 3R 3 Hydroxydecanoyl acyl carrier protein → H2O + trans-Dec-2-enoyl[acyl carrier protein] in the cytosol. 3R 3 Hydroxybutanoyl acyl carrier protein hydro lyase (EC 4.2.1.60), encoded by COBRAProtein28 or COBRAProtein29.
- H+ + NADH + trans-Dec-2-enoyl[acyl carrier protein] → Decanoyl acyl carrier protein + NAD+ in the cytosol. Decanoyl acyl carrier proteinmalonyl CoA C acyltransferase (EC 1.3.1.9), encoded by COBRAProtein192.
- Decanoyl acyl carrier protein + H+ + Malonyl acyl carrier protein → 3 Oxododecanoyl acyl carrier protein + acyl carrier protein + CO2 in the cytosol. Decanoyl acyl carrier proteinmalonyl acyl carrier protein C acyltransferase (EC 2.3.1.41), encoded by COBRAProtein34.
- 3 Oxododecanoyl acyl carrier protein + H+ + NADPH → R 3 Hydroxydodecanoyl acyl carrier protein + NADP+ in the cytosol. 3R 3 Hydroxydodecanoyl acyl carrier proteinNADP oxidoreductase (EC 1.1.1.100), encoded by COBRAProtein32 or COBRAProtein33 or COBRAProtein31.
- R 3 Hydroxydodecanoyl acyl carrier protein → H2O + trans-Dodec-2-enoyl[acyl carrier protein] in the cytosol. 3R 3 Hydroxybutanoyl acyl carrier protein hydro lyase (EC 4.2.1.61), encoded by COBRAProtein28 or COBRAProtein29.
- H+ + NADH + trans-Dodec-2-enoyl[acyl carrier protein] → Dodecanoyl acyl carrier protein + NAD+ in the cytosol. Dodecanoyl acyl carrier protein malonyl CoA C acyltransferase (EC 1.3.1.9), encoded by COBRAProtein192.
- Dodecanoyl acyl carrier protein + H+ + Malonyl acyl carrier protein → 3 Oxotetradecanoyl acyl carrier protein + acyl carrier protein + CO2 in the cytosol. Dodecanoyl acyl carrier proteinmalonyl acyl carrier protein C acyltransferase (EC 2.3.1.41), encoded by COBRAProtein34.
- 3 Oxotetradecanoyl acyl carrier protein + H+ + NADPH → 3R 3 Hydroxytetradecanoyl acyl carrier protein + NADP+ in the cytosol. 3R 3 Hydroxytetradecanoyl acyl carrier proteinNADP oxidoreductase (EC 1.1.1.100), encoded by COBRAProtein32 or COBRAProtein33 or COBRAProtein31.
- 3R 3 Hydroxytetradecanoyl acyl carrier protein → H2O + trans-Tetradec-2-enoyl[acyl carrier protein] in the cytosol. 3R 3 Hydroxypalmitoyl acyl carrier protein hydro lyase (EC 4.2.1.61), encoded by COBRAProtein28 or COBRAProtein29.
- H+ + NADH + trans-Tetradec-2-enoyl[acyl carrier protein] → Tetradecanoyl[acyl-carrier protein] + NAD+ in the cytosol. Tetradecanoyl acyl carrier proteinmalonyl CoA C acyltransferase (EC 1.3.1.9), encoded by COBRAProtein192.
- H+ + Malonyl acyl carrier protein + Tetradecanoyl[acyl-carrier protein] → 3 Oxohexadecanoyl acp + acyl carrier protein + CO2 in the cytosol. Tetradecanoyl acyl carrier proteinmalonyl acyl carrier protein C acyltransferase (EC 2.3.1.41), encoded by COBRAProtein34.
- 3 Oxohexadecanoyl acp + H+ + NADPH → 3R 3 Hydroxypalmitoyl acyl carrier protein + NADP+ in the cytosol. 3R 3 Hydroxypalmitoyl acyl carrier proteinNADP oxidoreductase (EC 1.1.1.100), encoded by COBRAProtein32 or COBRAProtein33 or COBRAProtein31.
- 3R 3 Hydroxypalmitoyl acyl carrier protein → H2O + trans-Hexadec-2-enoyl[acyl carrier protein] in the cytosol. 3R 3 Hydroxypalmitoyl acyl carrier protein hydro lyase (EC 4.2.1.61), encoded by COBRAProtein28 or COBRAProtein29.
- H+ + NADH + trans-Hexadec-2-enoyl[acyl carrier protein] → NAD+ + Hexadecanoyl acyl carrier protein in the cytosol. Hexadecanoyl acyl carrier proteinmalonyl CoA C acyltransferase (EC 1.3.1.9), encoded by COBRAProtein192.
- H+ + Malonyl acyl carrier protein + Hexadecanoyl acyl carrier protein → 3 Oxooctadecanoyl acp + acyl carrier protein + CO2 in the cytosol. Hexadecanoyl acyl carrier proteinmalonyl acyl carrier protein C acyltransferase (EC 2.3.1.41), encoded by COBRAProtein34.
- 3 Oxooctadecanoyl acp + H+ + NADPH → 3R 3 Hydroxyoctadecanoyl acyl carrier protein + NADP+ in the cytosol. 3R 3 Hydroxyoctadecanoyl acyl carrier proteinNADP oxidoreductase (EC 1.1.1.100), encoded by COBRAProtein32 or COBRAProtein33 or COBRAProtein31.
- 3R 3 Hydroxyoctadecanoyl acyl carrier protein → H2O + trans-Octadec-2-enoyl[acyl carrier protein] in the cytosol. 3R 3 Hydroxyoctadecanoyl acyl carrier protein hydro lyase (EC 4.2.1.61), encoded by COBRAProtein28 or COBRAProtein29.
- H+ + NADH + trans-Octadec-2-enoyl[acyl carrier protein] → NAD+ + Octadecanoyl-[acyl-carrier protein] in the cytosol. Octadecanoyl acyl carrier proteinmalonyl CoA C acyltransferase (EC 1.3.1.9), encoded by COBRAProtein192.
- trans-Octadec-2-enoyl[acyl carrier protein] ⇌ cis Octadec 2 enoyl acyl carrier protein in the cytosol. Fatty acid enoyl isomerase (FabM reaction 181), no gene assigned.
- acyl carrier protein + Acetyl-CoA ⇌ Acetyl_ACP + CoA in the cytosol. Acetyl CoA ACP transacylase (EC 2.3.1.38), encoded by COBRAProtein56.
- Acetyl_ACP + H+ + Malonyl acyl carrier protein → acyl carrier protein + Acetoacetyl acyl carrier protein + CO2 in the cytosol. Acyl-[acyl-carrier-protein]:malonyl-[acyl-carrier-protein] C-acyltransferase (decarboxylating) (EC 2.3.1.41), encoded by COBRAProtein56.
- acyl carrier protein + Malonyl-CoA → CoA + Malonyl acyl carrier protein in the cytosol. Malonyl CoAacyl carrier protein S malonyltransferase (EC 2.3.1.39), encoded by COBRAProtein353.
- Butyryl acyl carrier protein + H+ + Malonyl acyl carrier protein → 3 Oxohexanoyl acyl carrier protein + acyl carrier protein + CO2 in the cytosol. Butyryl acyl carrier proteinmalonyl acyl carrier proteinC acyltransferase decarboxylating (EC 2.3.1.41), encoded by COBRAProtein34.
- 3 Oxohexanoyl acyl carrier protein + H+ + NADPH → R 3 Hydroxyhexanoyl acp + NADP+ in the cytosol. 3R 3 Hydroxyhexanoyl acyl carrier proteinNADP oxidoreductase (EC 1.1.1.100), encoded by COBRAProtein32 or COBRAProtein33 or COBRAProtein31.
- R 3 Hydroxyhexanoyl acp → H2O + trans Hex 2 enoyl acp in the cytosol. 3R 3 Hydroxybutanoyl acyl carrier protein hydro lyase (EC 4.2.1.58), encoded by COBRAProtein28 or COBRAProtein29.
- H+ + NADH + trans Hex 2 enoyl acp → Hexanoyl acyl carrier protein + NAD+ in the cytosol. Hexanoyl acyl carrier proteinmalonyl CoA C acyltransferase (EC 1.3.1.9), encoded by COBRAProtein192.
- H+ + Hexanoyl acyl carrier protein + Malonyl acyl carrier protein → 3 Oxooctanoyl acyl carrier protein + acyl carrier protein + CO2 in the cytosol. Hexanoyl acyl carrier proteinmalonyl acyl carrier protein C acyltransferase (EC 2.3.1.41), encoded by COBRAProtein34.
- 3 Oxooctanoyl acyl carrier protein + H+ + NADPH → R 3 Hydroxyoctanoyl acyl carrier protein + NADP+ in the cytosol. 3R 3 Hydroxyoctanoyl acyl carrier proteinNADP oxidoreductase (EC 1.1.1.100), encoded by COBRAProtein32 or COBRAProtein33 or COBRAProtein31.
- R 3 Hydroxyoctanoyl acyl carrier protein → H2O + trans-Oct-2-enoyl[acyl carrier protein] in the cytosol. 3R 3 Hydroxybutanoyl acyl carrier protein hydro lyase (EC 4.2.1.58), encoded by COBRAProtein28 or COBRAProtein29.
- H+ + NADH + trans-Oct-2-enoyl[acyl carrier protein] → NAD+ + Octanoyl-[acyl-carrier protein] in the cytosol. Octanoyl acyl carrier proteinmalonyl CoA C acyltransferase (EC 1.3.1.9), encoded by COBRAProtein192.
- H2O + Octanoyl-[acyl-carrier protein] → acyl carrier protein + H+ + octanoate (n-C8:0) in the cytosol. fatty-acyl-ACP hydrolase (EC 3.1.2.14), encoded by COBRAProtein197.
- acyl carrier protein + dcacoa → CoA + Decanoyl acyl carrier protein in the cytosol. Pseudo rxn for FA acyl transfer, no gene assigned.
- Decanoyl acyl carrier protein + H2O → acyl carrier protein + Decanoate (n-C10:0) + H+ in the cytosol. fatty-acyl-ACP hydrolase (EC 3.1.2.14), encoded by COBRAProtein197.
- acyl carrier protein + ddcacoa → CoA + Dodecanoyl acyl carrier protein in the cytosol. Pseudo rxn for FA acyl transfer, no gene assigned.
- Dodecanoyl acyl carrier protein + H2O → acyl carrier protein + Dodecanoate (n-C12:0) + H+ in the cytosol. fatty-acyl-ACP hydrolase (EC 3.1.2.14), encoded by COBRAProtein197.
- acyl carrier protein + myrscoa → CoA + Tetradecanoyl[acyl-carrier protein] in the cytosol. Pseudo rxn for FA acyl transfer, no gene assigned.
- H2O + Tetradecanoyl[acyl-carrier protein] → acyl carrier protein + H+ + tetradecanoate (n-C14:0) in the cytosol. fatty-acyl-ACP hydrolase (EC 3.1.2.14), encoded by COBRAProtein197.
- acyl carrier protein + palmcoa → CoA + Hexadecanoyl acyl carrier protein in the cytosol. Pseudo rxn for FA acyl transfer, no gene assigned.
- H2O + Hexadecanoyl acyl carrier protein → acyl carrier protein + H+ + Hexadecanoate (n-C16:0) in the cytosol. fatty-acyl-ACP hydrolase (EC 3.1.2.14), encoded by COBRAProtein197.
- acyl carrier protein + hdcoa → CoA + Hexadecanoyl acyl carrier protein in the cytosol. Pseudo rxn for FA acyl transfer, no gene assigned.
- H+ + Hexadecanoyl acyl carrier protein + Malonyl acyl carrier protein → 3ococtd9eACP + acyl carrier protein + CO2 in the cytosol. 3-oxoacyl-[acyl-carrier-protein] synthase (n-C18:1) (EC 2.3.1.41), encoded by COBRAProtein56.
- 3ococtd9eACP + H+ + NADPH → 3hcoctd9eACP + NADP+ in the cytosol. 3-oxoacyl-[acyl-carrier-protein] reductase (n-C18:1) (EC 1.1.1.100), encoded by COBRAProtein33 or COBRAProtein32.
- 3hcoctd9eACP → H2O + t3c9octdeACP in the cytosol. 3-hydroxyacyl-[acyl-carrier-protein] dehydratase (n-C18:1) (EC 4.2.1.61), encoded by COBRAProtein28.
- H+ + NADH + t3c9octdeACP → NAD+ + Cis-octadec-9-enoyl-[acyl-carrier protein] (n-C18 1) in the cytosol. enoyl-[acyl-carrier protein] reductase II (EC 1.3.1.9), encoded by COBRAProtein192.
- acyl carrier protein + ocdcacoa → CoA + Octadecanoyl-[acyl-carrier protein] in the cytosol. Pseudo rxn for FA acyl transfer, no gene assigned.
- acyl carrier protein + octe(9)coa → cis Octadec 2 enoyl acyl carrier protein + CoA in the cytosol. Pseudo rxn for FA acyl transfer, no gene assigned.
- H+ + Hexadecanoyl acyl carrier protein + Malonyl acyl carrier protein → 3-oxo-cis-vacc-11-enoyl-[acyl-carrier protein] + acyl carrier protein + CO2 in the cytosol. 3-oxoacyl-[acyl-carrier-protein] synthase (n-C18:1) (EC 2.3.1.41), encoded by COBRAProtein56.
- 3-oxo-cis-vacc-11-enoyl-[acyl-carrier protein] + H+ + NADPH → (R)-3-hydroxy-cis-vacc-11-enoyl-[acyl-carrier protein] + NADP+ in the cytosol. 3-oxoacyl-[acyl-carrier-protein] reductase (n-C18:1) (EC 1.1.1.100), encoded by COBRAProtein33 or COBRAProtein32.
- (R)-3-hydroxy-cis-vacc-11-enoyl-[acyl-carrier protein] → H2O + Trans-3-cis-11-vacceoyl-[acyl-carrier protein] in the cytosol. 3-hydroxyacyl-[acyl-carrier-protein] dehydratase (n-C18:1) (EC 4.2.1.59), encoded by COBRAProtein28.
- H+ + NADH + Trans-3-cis-11-vacceoyl-[acyl-carrier protein] → cvaceACP + NAD+ in the cytosol. enoyl-[acyl-carrier protein] reductase II (EC 1.3.1.9), encoded by COBRAProtein192.
- H2O + Hexadecanoyl acyl carrier protein → acyl carrier protein + H+ + Hexadecenoate (n-C16:1) in the cytosol. fatty-acyl-ACP hydrolase (EC 3.1.2.14), encoded by COBRAProtein197.
- Acetyl-CoA + H+ + Malonyl acyl carrier protein → Acetoacetyl acyl carrier protein + CO2 + CoA in the cytosol. beta-ketoacyl-ACP synthase III (EC 2.3.1.41), encoded by COBRAProtein56.
- Acetoacetyl acyl carrier protein + H+ + NADPH → 3R 3 Hydroxybutanoyl acyl carrier protein + NADP+ in the cytosol. 3R 3 Hydroxybutanoyl acyl carrier proteinNADP oxidoreductase (EC 1.1.1.100), encoded by COBRAProtein32 or COBRAProtein33 or COBRAProtein31.
- 3R 3 Hydroxybutanoyl acyl carrier protein → But 2 enoyl acyl carrier protein + H2O in the cytosol. 3R 3 Hydroxybutanoyl acyl carrier protein hydro lyase (EC 4.2.1.58), encoded by COBRAProtein28 or COBRAProtein29.
- But 2 enoyl acyl carrier protein + H+ + NADH → Butyryl acyl carrier protein + NAD+ in the cytosol. Butyryl acyl carrier proteinmalonyl CoA C acyltransferase (EC 1.3.1.9), encoded by COBRAProtein192.
- dec3eACP + H+ + Malonyl acyl carrier protein → 3oddec5eACP + acyl carrier protein + CO2 in the cytosol. 3-oxoacyl-[acyl-carrier-protein] synthase (n-C12:1) (EC 2.3.1.41), encoded by COBRAProtein56.
- 3oddec5eACP + H+ + NADPH → 3hddec5eACP + NADP+ in the cytosol. 3-oxoacyl-[acyl-carrier-protein] reductase (n-C12:1) (EC 1.1.1.100), encoded by COBRAProtein33 or COBRAProtein32.
- 3hddec5eACP → H2O + t3ddec5eACP in the cytosol. 3-hydroxyacyl-[acyl-carrier-protein] dehydratase (n-C12:1) (EC 4.2.1.61), encoded by COBRAProtein28.
- H+ + NADH + t3ddec5eACP → Cis-dodec-5-enoyl-[acyl-carrier protein] (n-C12:1) + NAD+ in the cytosol. enoyl-[acyl-carrier protein] reductase II (EC 1.3.1.9), encoded by COBRAProtein192.
- Cis-dodec-5-enoyl-[acyl-carrier protein] (n-C12:1) + H+ + Malonyl acyl carrier protein → 3-oxo-cis-myristol-7-eoyl-[acyl-carrier protein] + acyl carrier protein + CO2 in the cytosol. 3-oxoacyl-[acyl-carrier-protein] synthase (n-C14:1) (EC 2.3.1.41), encoded by COBRAProtein56.
- 3-oxo-cis-myristol-7-eoyl-[acyl-carrier protein] + H+ + NADPH → (R)-3-hydroxy-cis-myristol-7-eoyl-[acyl-carrier protein] + NADP+ in the cytosol. 3-oxoacyl-[acyl-carrier-protein] reductase (n-C14:1) (EC 1.1.1.100), encoded by COBRAProtein33 or COBRAProtein32.
- (R)-3-hydroxy-cis-myristol-7-eoyl-[acyl-carrier protein] → H2O + Trans-3-cis-7-myristoleoyl-[acyl-carrier protein] in the cytosol. 3-hydroxyacyl-[acyl-carrier-protein] dehydratase (n-C14:1) (EC 4.2.1.61), encoded by COBRAProtein28.
- H+ + NADH + Trans-3-cis-7-myristoleoyl-[acyl-carrier protein] → NAD+ + Cis-tetradec-7-enoyl-[acyl-carrier protein] (n-C14:1) in the cytosol. enoyl-[acyl-carrier protein] reductase II (EC 1.3.1.9), encoded by COBRAProtein192.
- H+ + Malonyl acyl carrier protein + Cis-tetradec-7-enoyl-[acyl-carrier protein] (n-C14:1) → 3-oxo-cis-palm-9-eoyl-[acyl-carrier protein] + acyl carrier protein + CO2 in the cytosol. 3-oxoacyl-[acyl-carrier-protein] synthase (n-C16:1) (EC 2.3.1.41), encoded by COBRAProtein56.
- 3-oxo-cis-palm-9-eoyl-[acyl-carrier protein] + H+ + NADPH → (R)-3-hydroxy-cis-palm-9-eoyl-[acyl-carrier protein] + NADP+ in the cytosol. 3-oxoacyl-[acyl-carrier-protein] reductase (n-C16:1) (EC 1.1.1.100), encoded by COBRAProtein33 or COBRAProtein32.
- (R)-3-hydroxy-cis-palm-9-eoyl-[acyl-carrier protein] → H2O + Trans-3-cis-9-palmitoleoyl-[acyl-carrier protein] in the cytosol. 3-hydroxyacyl-[acyl-carrier-protein] dehydratase (n-C16:1) (EC 4.2.1.61), encoded by COBRAProtein28.
- H+ + NADH + Trans-3-cis-9-palmitoleoyl-[acyl-carrier protein] → Hexadecanoyl acyl carrier protein + NAD+ in the cytosol. enoyl-[acyl-carrier protein] reductase II (EC 1.3.1.9), encoded by COBRAProtein192.
- H2O + Cis-tetradec-7-enoyl-[acyl-carrier protein] (n-C14:1) → acyl carrier protein + H+ + Tetradecenoate (n-C14:1) in the cytosol. fatty-acyl-ACP hydrolase (EC 3.1.2.14), encoded by COBRAProtein197.
- trans-Hexadec-2-enoyl[acyl carrier protein] ⇌ cis Hexadec 2 enoyl acyl carrier protein in the cytosol. Fatty acid enoyl isomerase (FabM reaction), no gene assigned.
- ATP [cytosol] + CoA [cytosol] + Decanoate (n-C10:0) [unknownCompartment2] → AMP [cytosol] + dcacoa [cytosol] + Diphosphate [cytosol]. fatty-acid--CoA ligase (decanoate) (EC 6.2.1.3), encoded by COBRAProtein532.
- ATP [cytosol] + CoA [cytosol] + Dodecanoate (n-C12:0) [unknownCompartment2] → AMP [cytosol] + ddcacoa [cytosol] + Diphosphate [cytosol]. fatty-acid--CoA ligase (dodecanoate) (EC 6.2.1.3), encoded by COBRAProtein532.
- ATP [cytosol] + CoA [cytosol] + ttdca [unknownCompartment2] → AMP [cytosol] + myrscoa [cytosol] + Diphosphate [cytosol]. fatty-acid--CoA ligase (tetradecanoate) (EC 6.2.1.3), encoded by COBRAProtein532.
- ATP [cytosol] + CoA [cytosol] + Hexadecanoate (n-C16:0) [unknownCompartment2] → AMP [cytosol] + palmcoa [cytosol] + Diphosphate [cytosol]. fatty-acid--CoA ligase (hexadecanoate) (EC 6.2.1.3), encoded by COBRAProtein532.
- ATP [cytosol] + CoA [cytosol] + Hexadecenoate (n-C16:1) [unknownCompartment2] → AMP [cytosol] + hdcoa [cytosol] + Diphosphate [cytosol]. fatty-acid--CoA ligase (hexadecenoate) (EC 6.2.1.3), encoded by COBRAProtein532.
- ATP [cytosol] + CoA [cytosol] + Octadecanoate (n-C18:0) [unknownCompartment2] → AMP [cytosol] + ocdcacoa [cytosol] + Diphosphate [cytosol]. fatty-acid--CoA ligase (octadecanoate) (EC 6.2.1.3), encoded by COBRAProtein532.
- ATP [cytosol] + CoA [cytosol] + Octadecenoate (n-C18:1) [unknownCompartment2] → AMP [cytosol] + octe(9)coa [cytosol] + Diphosphate [cytosol]. fatty-acid--CoA ligase (octadecenoate) (EC 6.2.1.3), encoded by COBRAProtein532.
- Acetyl-CoA + 17 H+ + 6 Malonyl-CoA + 12 NADPH → 6 CO2 + 7 CoA + 5 H2O + 12 NADP+ + tetradecanoate (n-C14:0) in the cytosol. b-ketoacyl synthetase (n-C14:0) (EC 2.3.1.41), encoded by COBRAProtein56.
- Acetyl-CoA + 19 H+ + 7 Malonyl-CoA + 13 NADPH → 7 CO2 + 8 CoA + 6 H2O + Hexadecenoate (n-C16:1) + 13 NADP+ in the cytosol. b-ketoacyl synthetase (n-C16:1) (EC 2.3.1.41), encoded by COBRAProtein56.
- Acetyl-CoA + 20 H+ + 7 Malonyl-CoA + 14 NADPH → 7 CO2 + 8 CoA + 6 H2O + Hexadecanoate (n-C16:0) + 14 NADP+ in the cytosol. b-ketoacyl synthetase (palmitate, n-C16:0) (EC 2.3.1.41), encoded by COBRAProtein56.
- Acetyl-CoA + Carboxybiotin-carboxyl-carrier protein → Holo-carboxylase + Malonyl-CoA in the cytosol. Acetyl CoA carbon dioxide ligase ADP forming (EC 6.4.1.2), encoded by COBRAProtein587 and COBRAProtein588 and COBRAProtein589.
- ATP + Holo-carboxylase + Bicarbonate → ADP + Carboxybiotin-carboxyl-carrier protein + H+ + Phosphate in the cytosol. biotin carboxyl carrier protein carbon dioxide ligase ADP forming (EC 6.3.4.14), encoded by (COBRAProtein121 or COBRAProtein595) and COBRAProtein594.

Genes: COBRAProtein28, COBRAProtein29, COBRAProtein32, COBRAProtein33, COBRAProtein31, COBRAProtein34, COBRAProtein56, COBRAProtein192, COBRAProtein197, COBRAProtein353, COBRAProtein532, COBRAProtein587, COBRAProtein588, COBRAProtein589, COBRAProtein121, COBRAProtein595, COBRAProtein594